Protein: TOS3
Species: Saccharomyces cerevisiae S288C
Database: Gene Ontology annotations (SGD)
Regulator gene: S000003147, serine/threonine protein kinase TOS3

Targets (1):
- SNF1 (S000002885), AMP-activated serine/threonine-protein kinase catalytic subunit SNF1: target of protein serine/threonine kinase activity, direct assay, PMID 12847291; target of protein serine/threonine kinase activity, direct assay, PMID 16201971
